Pathway: chorismate biosynthesis
Organism: Klebsiella pneumoniae

Class: Metabolic intermediate biosynthesis

Sub-pathway: chorismate from D-erythrose 4-phosphate and phosphoenolpyruvate
Step 6 of 7: 3-phosphoshikimate 1-carboxyvinyltransferase, gene aroA, UniProt P24497, EC 2.5.1.19
  3-phosphoshikimate + phosphoenolpyruvate => 5-O-(1-carboxyvinyl)-3-phosphoshikimate + phosphate [RHEA:21256]
  Location: Cytoplasm
  Function: Target of the herbicide glyphosate. Catalyzes the transfer of the enolpyruvyl moiety of phosphoenolpyruvate (PEP) to the 5-hydroxyl of shikimate-3-phosphate (S3P) to produce enolpyruvyl shikimate-3-phosphate and inorganic phosphate.
  Evidence for the pathway: by sequence model
